Organism: Homo sapiens
Source: UniProt tissue, tissue

Members (24):
1. AP3B2, CNTF, CNTFR, CNTN6, CNTNAP2, CPLX1, CPLX2, EPHA5, FGF11, FGF13, FGF14, GPR148, GPR68, KCNH8, MAPK10, MAPK8IP2, NPY, NRP1, PAK3, SDC3, TTLL7, VAMP1, VAMP2, ZNRF1

Category: Nervous system